MNXR117365: reaction in the MetaNetX namespace

Reaction: 9,10-12,13-Diepoxyoctadecanoate + an oxidized flavin + H2O = a reduced flavin + O2 + (12R,13S)-epoxy-(9Z)-octadecenoate
Not balanced or not checked.
EC numbers: 1.14.14.M33

The same reaction in each source database:
- MetaCyc RXN-12136: vernolate + a reduced [NADPH-hemoprotein reductase] + dioxygen => 9,10-12,13-diepoxyoctadecanoate + an oxidized [NADPH-hemoprotein reductase] + H2O
